Regulon: CcmR regulon
Species: Microcystis aeruginosa NIES-843
Database: RegPrecise 3
Biological process: Carbon dioxide fixation
Regulator family: LysR
Regulator locus tag: MAE_62070, MAE_15110
Regulog: CcmR - Cyanobacteria
Regulator type: Transcription factor
Regulation mode: repressor
Size: 14 genes in 5 operons
Method: comparative genomics reconstruction; positions are relative to the first gene's start codon

Regulated operons:
- glpX. Site: ATAGACTTTTGACTGT at -71 (score 4.9). Genes: glpX (MAE_30020): Fructose-1,6-bisphosphatase II.
- ccmR. Sites: ATAGACAAAACTTTAT at -238 (score 4.3); ATTGTTATAAATCTAT at -207 (score 4.9); ATTGATTTAAACCTAT at -122 (score 4.9). Genes: ccmR (MAE_62070): Carbon assimilation transcriptional regulator, LysR family.
- ccmR-ndhF3-ecaB2-ndhD3. Site: ATTGACTAGAATCTAT at -71 (score 4.9). Genes: ccmR (MAE_15110): Carbon assimilation transcriptional regulator, LysR family; ndhF3 (MAE_15120): NADH dehydrogenase subunit F; ecaB2 (MAE_15130): Periplasmic carbonic anhydrase; ndhD3 (MAE_15140): NADH dehydrogenase subunit D.
- cmpA-cmpB-cmpC-cmpD. Site: ATAGCTAAATTTCTAT at -104 (score 4.6). Genes: cmpA (MAE_19990): Bicarbontate ABC transporter, substrate-binding protein; cmpB (MAE_20000): Bicarbontate ABC transporter, permease protein; cmpC (MAE_20010): Bicarbontate ABC transporter, ATP-binding protein 1; cmpD (MAE_20020): Bicarbontate ABC transporter, ATP-binding protein 2.
- Synpcc7942_2328-sbtA-sbtB-nhaS. Sites: ATAGGTTTAAATCAAT at -196 (score 4.7); ATAGATTTATAACAAT at -111 (score 4.9); ATAAAGTTTTGTCTAT at -80 (score 5). Genes: Synpcc7942_2328 (MAE_62080): Predicted permease; sbtA (MAE_62090): High-affinity, low-flux sodium dependent bicarbonate transporter; sbtB (MAE_62100): Predicted membrane protein; nhaS (MAE_62110): Predicted sodium/hydrogen exchanger.
